Atr3, O-methyltransferase (MITE MITE0000485; uniprot A0A8F4PN06, genpept QXF68951.1)

Organism: Stereocaulon alpinum (Alpine snow lichen) (Stereocaulon paschale var. alpinum)
Cofactors: SAM
SAM-dependent methyltransferase

Reaction 1: methylation. SAM-dependent methyltransferase
  Cc1cc(O)c(C)c(O)c1C(=O)Oc1cc(C)c(C(=O)O)c(O)c1C => COC(=O)c1c(C)cc(OC(=O)c2c(C)cc(O)c(C)c2O)c(C)c1O (SAM-dependent methyltransferase)
  reaction SMARTS: [#6:1]-[#6:2]1:[#6:7](-[#6:8](-[#8:10]-[#6:11]2:[#6:16]:[#6:15](-[#6:17]):[#6:14](-[#6:18](-[#8:20])=[#8:19]):[#6:13](-[#8:21]):[#6:12]:2-[#6:22])=[#8:9]):[#6:6](-[#8:23]):[#6:5](-[#6:24]):[#6:4](-[#8:25]):[#6:3]:1>>[#6:1]-[#6:2]1:[#6:7](-[#6:8](-[#8:10]-[#6:11]2:[#6:16]:[#6:15](-[#6:17]):[#6:14](-[#6:18](-[#8:20]-[#6])=[#8:19]):[#6:13](-[#8:21]):[#6:12]:2-[#6:22])=[#8:9]):[#6:6](-[#8:23]):[#6:5](-[#6:24]):[#6:4](-[#8:25]):[#6:3]:1
  evidence: Heterologous expression; doi:10.1128/mbio.01111-21

References: doi:10.1128/mBio.01111-21